Nucleotide Salvage Pathway in Escherichia coli 'BL21-Gold(DE3)pLysS AG'
Subsystem of iECBD_1354, a genome-scale metabolic model of Escherichia coli 'BL21-Gold(DE3)pLysS AG'. It holds 140 reactions and 77 genes.

1. 2',3'-cyclic-nucleotide phosphodiesterase (UMP) (periplasm), EC 3.1.4.16
   2',3'-Cyclic UMP + H2O → 3 UMP + H+  (periplasm)
   Genes: ECBD_3816

2. 3'-nucleotidase (UMP) (periplasm), EC 3.1.3.6
   3 UMP + H2O → Phosphate + Uridine  (periplasm)
   Genes: ECBD_3816

3. 2',3'-cyclic-nucleotide phosphodiesterase (CMP) (periplasm), EC 3.1.4.16
   2',3'-Cyclic CMP + H2O → 3 CMP + H+  (periplasm)
   Genes: ECBD_3816

4. 3'-nucleotidase (CMP) (periplasm), EC 3.1.3.6
   3 CMP + H2O → Cytidine + Phosphate  (periplasm)
   Genes: ECBD_3816

5. 2',3'-cyclic-nucleotide phosphodiesterase (AMP) (periplasm), EC 3.1.4.16
   2',3'-Cyclic AMP + H2O → 3 AMP + H+  (periplasm)
   Genes: ECBD_3816

6. 3'-nucleotidase (AMP) (periplasm), EC 3.1.3.6
   3 AMP + H2O → Adenosine + Phosphate  (periplasm)
   Genes: ECBD_3816

7. 2',3'-cyclic-nucleotide phosphodiesterase (GMP) (periplasm), EC 3.1.4.16
   2',3'-Cyclic GMP + H2O → Guanosine 3 phosphate + H+  (periplasm)
   Genes: ECBD_3816

8. 3'-nucleotidase (GMP) (periplasm), EC 3.1.3.6
   Guanosine 3 phosphate + H2O → Guanosine + Phosphate  (periplasm)
   Genes: ECBD_3816

9. Adenylate kinase, EC 2.7.4.3
   AMP + ATP ⇌ 2 ADP  (cytosol)
   Genes: ECBD_3182

10. Adentylate kinase (GTP), EC 2.7.4.10, 2.7.4.4
   AMP + GTP ⇌ ADP + GDP  (cytosol)
   Genes: ECBD_3182

11. Adenylate cyclase, EC 4.6.1.1
   ATP → CAMP + Diphosphate  (cytosol)
   Genes: ECBD_4236

12. 3',5'-cyclic-nucleotide phosphodiesterase, EC 3.1.4.53, 3.1.4.17
   CAMP + H2O → AMP + H+  (cytosol)
   Genes: ECBD_2150

13. ADPribose diphosphatase, EC 3.6.1.13
   ADPribose + H2O → AMP + 2 H+ + Alpha-D-Ribose 5-phosphate  (cytosol)
   Genes: ECBD_0350 or ECBD_0705

14. Ap4A synthetase, EC 2.7.7
   2 ATP + H+ → P1,P4-Bis(5'-adenosyl) tetraphosphate + Diphosphate  (cytosol)
   Genes: ECBD_3901

15. Ap4A hydrolase, EC 3.6.1.41
   P1,P4-Bis(5'-adenosyl) tetraphosphate + H2O → 2 ADP + 2 H+  (cytosol)
   Genes: ECBD_3566

16. Ap5A hydrolase, EC 3.6.1.61
   P1,P5-Bis(5'-adenosyl) pentaphosphate + H2O → ADP + ATP + 2 H+  (cytosol)
   Genes: ECBD_3566

17. AMP nucleosidase, EC 3.2.2.4
   AMP + H2O → Adenine + Alpha-D-Ribose 5-phosphate  (cytosol)
   Genes: ECBD_1664

18. Adenine deaminase, EC 3.5.4.2
   Adenine + H2O + H+ → Hypoxanthine + Ammonium  (cytosol)
   Genes: ECBD_0038

19. Hypoxanthine dehydrogenase, EC 1.17.1.4
   H2O + Hypoxanthine + Nicotinamide adenine dinucleotide → H+ + Nicotinamide adenine dinucleotide - reduced + Xanthine  (cytosol)
   Genes: ECBD_0871 and ECBD_0870 and ECBD_0869

20. Xanthine dehydrogenase, EC 1.17.1.4
   H2O + Nicotinamide adenine dinucleotide + Xanthine → H+ + Nicotinamide adenine dinucleotide - reduced + Urate  (cytosol)
   Genes: ECBD_0871 and ECBD_0870 and ECBD_0869

21. Xanthine phosphoribosyltransferase, EC 2.4.2.8, 2.4.2.22
   5-Phospho-alpha-D-ribose 1-diphosphate + Xanthine → Diphosphate + Xanthosine 5'-phosphate  (cytosol)
   Genes: ECBD_3383

22. 5'-nucleotidase (XMP), EC 3.1.3.5
   H2O + Xanthosine 5'-phosphate → Phosphate + Xanthosine  (cytosol)
   Genes: ECBD_0980

23. Xanthosine hydrolase, EC 3.2.2.1
   H2O + Xanthosine → D-Ribose + Xanthine  (cytosol)
   Genes: ECBD_3586

24. Purine-nucleoside phosphorylase (Xanthosine), EC 2.4.2.1, 2.4.2.-
   Phosphate + Xanthosine ⇌ Alpha-D-Ribose 1-phosphate + Xanthine  (cytosol)
   Genes: xapA

25. Purine-nucleoside phosphorylase (Adenosine), EC 2.4.2.1
   Adenosine + Phosphate ⇌ Adenine + Alpha-D-Ribose 1-phosphate  (cytosol)
   Genes: ECBD_3636

26. Adenine phosphoribosyltransferase, EC 2.4.2.8, 2.4.2.7
   Adenine + 5-Phospho-alpha-D-ribose 1-diphosphate → AMP + Diphosphate  (cytosol)
   Genes: ECBD_3187

27. Purine-nucleoside phosphorylase (Deoxyadenosine), EC 2.4.2.1
   Deoxyadenosine + Phosphate ⇌ 2-Deoxy-D-ribose 1-phosphate + Adenine  (cytosol)
   Genes: ECBD_3636

28. Deoxyuridine phosphorylase, EC 2.4.2.3, 2.4.2.1, 2.4.2.4, 2.4.2.2
   Deoxyuridine + Phosphate ⇌ 2-Deoxy-D-ribose 1-phosphate + Uracil  (cytosol)
   Genes: ECBD_3638 or ECBD_3636

29. Purine-nucleoside phosphorylase (Deoxyguanosine), EC 2.4.2.1, 2.4.2.4
   Deoxyguanosine + Phosphate ⇌ 2-Deoxy-D-ribose 1-phosphate + Guanine  (cytosol)
   Genes: ECBD_3636

30. Purine-nucleoside phosphorylase (Deoxyinosine), EC 2.4.2.1, 2.4.2.4
   Deoxyinosine + Phosphate ⇌ 2-Deoxy-D-ribose 1-phosphate + Hypoxanthine  (cytosol)
   Genes: ECBD_3636

31. Thymidine phosphorylase, EC 2.4.2.4, 2.4.2.2
   Phosphate + Thymidine ⇌ 2-Deoxy-D-ribose 1-phosphate + Thymine  (cytosol)
   Genes: ECBD_3638

32. Hypoxanthine phosphoribosyltransferase (Hypoxanthine), EC 2.4.2.8
   Hypoxanthine + 5-Phospho-alpha-D-ribose 1-diphosphate → IMP + Diphosphate  (cytosol)
   Genes: ECBD_3383 or ECBD_3494

33. 5'-nucleotidase (IMP), EC 3.1.3.5, 3.1.3.99
   H2O + IMP → Inosine + Phosphate  (cytosol)
   Genes: ECBD_0980

34. Inosine hydrolase, EC 3.2.2.8, 3.2.2.2, 3.2.2.1
   H2O + Inosine → Hypoxanthine + D-Ribose  (cytosol)
   Genes: ECBD_3586

35. Purine-nucleoside phosphorylase (Inosine), EC 2.4.2.15, 2.4.2.1
   Inosine + Phosphate ⇌ Hypoxanthine + Alpha-D-Ribose 1-phosphate  (cytosol)
   Genes: ECBD_3636

36. Purine-nucleoside phosphorylase (Guanosine), EC 2.4.2.15, 2.4.2.1
   Guanosine + Phosphate ⇌ Guanine + Alpha-D-Ribose 1-phosphate  (cytosol)
   Genes: ECBD_3636

37. Guanine deaminase, EC 3.5.4.3
   Guanine + H2O + H+ → Ammonium + Xanthine  (cytosol)
   Genes: ECBD_0854

38. Guanine phosphoribosyltransferase, EC 2.4.2.8, 2.4.2.7, 2.4.2.22
   Guanine + 5-Phospho-alpha-D-ribose 1-diphosphate → GMP + Diphosphate  (cytosol)
   Genes: ECBD_3383 or ECBD_3494

39. Guanylate kinase (GMP:ATP), EC 2.7.4.8
   ATP + GMP ⇌ ADP + GDP  (cytosol)
   Genes: ECBD_0077

40. 5'-nucleotidase (GMP), EC 3.1.3.5
   GMP + H2O → Guanosine + Phosphate  (cytosol)
   Genes: ECBD_0980

41. Guanosine kinase, EC 2.7.1.73
   ATP + Guanosine → ADP + GMP + H+  (cytosol)
   Genes: ECBD_3179

42. Pyrimidine-nucleoside phosphorylase (uracil), EC 2.4.2.3, 2.4.2.2
   Phosphate + Uridine ⇌ Alpha-D-Ribose 1-phosphate + Uracil  (cytosol)
   Genes: ECBD_4198

43. Dihydrouracil dehydrogenase (NAD), EC 1.3.1.1
   5,6-dihydrouracil + Nicotinamide adenine dinucleotide ⇌ H+ + Nicotinamide adenine dinucleotide - reduced + Uracil  (cytosol)
   Genes: ECBD_1511 and ECBD_1512

44. Pyrimidine oxygenase
   H+ + Nicotinamide adenine dinucleotide - reduced + O2 + Uracil → Nicotinamide adenine dinucleotide + Ureidoacrylate peracid  (cytosol)
   Genes: ECBD_2582 and ECBD_2587

45. Peroxyureidoacrylate hydrolase, EC 3.5.1.110
   H2O + Ureidoacrylate peracid → Carbamate + H+ + Peroxyaminoacrylate  (cytosol)
   Genes: ECBD_2583

46. Carbamate deaminase, EC 4.2.1.104, 3.5.1.110
   Carbamate + 2 H+ → CO2 + Ammonium  (cytosol)
   Genes: none (spontaneous)

47. Peroxyaminoacrylate reductase
   Nicotinamide adenine dinucleotide - reduced + Peroxyaminoacrylate → 3-Aminoacrylate + H2O + Nicotinamide adenine dinucleotide  (cytosol)
   Genes: ECBD_2584

48. 3-aminoacrylate hydrolase, EC 3.5.1.-
   3-Aminoacrylate + H2O + H+ → Malonate semialdehyde + Ammonium  (cytosol)
   Genes: ECBD_2585

49. Malonic semialdehyde reductase, EC 1.1.1.298, 1.1.1.-
   H+ + Malonate semialdehyde + Nicotinamide adenine dinucleotide phosphate - reduced → 3-Hydroxypropanoate + Nicotinamide adenine dinucleotide phosphate  (cytosol)
   Genes: ECBD_2586 or ECBD_2100

50. Uracil phosphoribosyltransferase, EC 2.4.2.9
   5-Phospho-alpha-D-ribose 1-diphosphate + Uracil → Diphosphate + UMP  (cytosol)
   Genes: ECBD_1190

51. 5'-nucleotidase (UMP), EC 3.1.3.5
   H2O + UMP → Phosphate + Uridine  (cytosol)
   Genes: ECBD_0980 or ECBD_3647

52. Uridine kinase (GTP:Uridine), EC 2.7.1.48
   GTP + Uridine → GDP + H+ + UMP  (cytosol)
   Genes: ECBD_1589

53. UMP kinase, EC 2.7.4.4, 2.7.4.22, 2.7.4.14
   ATP + UMP ⇌ ADP + UDP  (cytosol)
   Genes: ECBD_2685 or ECBD_3448

54. Insosine kinase, EC 2.7.1.73
   ATP + Inosine → ADP + H+ + IMP  (cytosol)
   Genes: ECBD_3179

55. ATP amine hydrolysis (spontaneous), EC 3.5.4.17, 3.5.4.18
   ATP + H2O + H+ → ITP + Ammonium  (cytosol)
   Genes: none (spontaneous)

56. Adentylate kinase (ITP)
   AMP + ITP ⇌ ADP + IDP  (cytosol)
   Genes: ECBD_3182

57. Nucleoside-triphosphatase (ITP), EC 3.6.1.5
   H2O + ITP → H+ + IDP + Phosphate  (cytosol)
   Genes: ECBD_3870 or ECBD_3626

58. Nucleoside triphosphate pyrophosphorylase (itp), EC 3.6.1.8, 3.6.1.-, 3.6.1.9
   H2O + ITP → H+ + IMP + Diphosphate  (cytosol)
   Genes: ECBD_0786

59. CMP nucleosidase, EC 3.2.2.10
   CMP + H2O → Cytosine + Alpha-D-Ribose 5-phosphate  (cytosol)

60. Cytosine deaminase, EC 3.5.4.1
   Cytosine + H2O + H+ → Ammonium + Uracil  (cytosol)
   Genes: ECBD_3320

61. Cytidylate kinase (CMP), EC 2.7.4.25, 2.7.4.14
   ATP + CMP ⇌ ADP + CDP  (cytosol)
   Genes: ECBD_2685

62. Nucleoside-diphosphate kinase (ATP:CDP), EC 2.7.4.6
   ATP + CDP ⇌ ADP + CTP  (cytosol)
   Genes: ECBD_1168 or ECBD_3182

63. Nucleoside-triphosphatase (CTP), EC 3.6.1.5, 3.6.1.15
   CTP + H2O → CDP + H+ + Phosphate  (cytosol)
   Genes: ECBD_3870

64. Ribonucleoside-diphosphate reductase (CDP), EC 1.17.4.1
   CDP + Reduced thioredoxin → DCDP + H2O + Oxidized thioredoxin  (cytosol)
   Genes: ((ECBD_1426 and ECBD_1425) and ECBD_4259) or ((ECBD_1426 and ECBD_1425) and ECBD_1098)

65. Cytidylate kinase (dCMP), EC 2.7.4.13, 2.7.4.14, 2.7.4.25
   ATP + DCMP ⇌ ADP + DCDP  (cytosol)
   Genes: ECBD_2685

66. Nucleoside-diphosphate kinase (ATP:dCDP), EC 2.7.4.6
   ATP + DCDP ⇌ ADP + DCTP  (cytosol)
   Genes: ECBD_3182 or ECBD_1168

67. DCTP deaminase, EC 3.5.4.13
   DCTP + H2O + H+ → DUTP + Ammonium  (cytosol)
   Genes: ECBD_1590

68. DUTP diphosphatase, EC 3.6.1.-, 3.6.1.23, 3.6.1.9
   DUTP + H2O → DUMP + H+ + Diphosphate  (cytosol)
   Genes: ECBD_0086 or ECBD_1408

69. 5'-nucleotidase (dUMP), EC 3.1.3.5, 3.1.3.89
   DUMP + H2O → Deoxyuridine + Phosphate  (cytosol)
   Genes: ECBD_1368 or ECBD_0980 or ECBD_3647

70. Deoxyuridine kinase (ATP:Deoxyuridine), EC 2.7.1.145, 2.7.1.21
   ATP + Deoxyuridine → ADP + DUMP + H+  (cytosol)
   Genes: ECBD_2384

71. Thymidylate synthase, EC 2.1.1.45
   DUMP + 5,10-Methylenetetrahydrofolate → 7,8-Dihydrofolate + DTMP  (cytosol)
   Genes: ECBD_0898

72. DTMP kinase, EC 2.7.4.13, 2.7.4.12, 2.7.4.9
   ATP + DTMP ⇌ ADP + DTDP  (cytosol)
   Genes: ECBD_2503

73. Nucleoside-diphosphate kinase (ATP:dTDP), EC 2.7.4.6
   ATP + DTDP ⇌ ADP + DTTP  (cytosol)
   Genes: ECBD_3182 or ECBD_1168

74. Nucleoside triphosphate pyrophosphorylase (dttp), EC 3.6.1.19, 3.6.1.9
   DTTP + H2O → DTMP + H+ + Diphosphate  (cytosol)
   Genes: ECBD_0948 or ECBD_1408

75. 5'-nucleotidase (dTMP), EC 3.1.3.35, 3.1.3.89, 3.1.3.5
   DTMP + H2O → Phosphate + Thymidine  (cytosol)
   Genes: ECBD_1368 or ECBD_0980 or ECBD_3647

76. Thymidine kinase (ATP:thymidine), EC 2.7.1.145, 2.7.1.21
   ATP + Thymidine → ADP + DTMP + H+  (cytosol)
   Genes: ECBD_2384

77. Uridylate kinase (dUMP), EC 2.7.4.13, 2.7.4.4, 2.7.4.9
   ATP + DUMP ⇌ ADP + DUDP  (cytosol)
   Genes: ECBD_3448

78. Nucleoside-diphosphate kinase (ATP:dUDP), EC 2.7.4.6
   ATP + DUDP ⇌ ADP + DUTP  (cytosol)
   Genes: ECBD_1168 or ECBD_3182

79. Nucleoside triphosphate pyrophosphorylase (dctp), EC 3.6.1.9, 3.6.1.12, 3.6.1.65
   DCTP + H2O → DCMP + H+ + Diphosphate  (cytosol)
   Genes: ECBD_0948 or ECBD_1408 or ECBD_1885

80. 5'-nucleotidase (dCMP), EC 3.1.3.5, 3.1.3.89
   DCMP + H2O → Deoxycytidine + Phosphate  (cytosol)
   Genes: ECBD_0980 or ECBD_1368

81. Deoxycytidine deaminase, EC 3.5.4.5
   Deoxycytidine + H2O + H+ → Deoxyuridine + Ammonium  (cytosol)
   Genes: ECBD_1515

82. Ribonucleoside-diphosphate reductase (CDP) (glutaredoxin)
   CDP + Glutaredoxin (reduced) → DCDP + Glutaredoxin (oxidized) + H2O  (cytosol)
   Genes: (ECBD_2745 and (ECBD_1044 and ECBD_1043)) or (ECBD_0115 and (ECBD_1044 and ECBD_1043)) or (ECBD_1989 and (ECBD_1044 and ECBD_1043)) or (ECBD_2536 and (ECBD_1044 and ECBD_1043))

83. Nucleoside triphosphate pyrophosphorylase (ctp), EC 3.6.1.8, 3.6.1.9, 3.6.1.65
   CTP + H2O → CMP + H+ + Diphosphate  (cytosol)
   Genes: ECBD_1885 or ECBD_0948

84. Ribonucleoside-triphosphate reductase (CTP) (flavodoxin)
   CTP + 2 Flavodoxin reduced + 2 H+ → DCTP + 2 Flavodoxin semi oxidized + H2O  (cytosol)
   Genes: (ECBD_2977 and ECBD_4100 and ECBD_3796 and ECBD_3797) or (ECBD_0842 and ECBD_4100 and ECBD_3796 and ECBD_3797) or (ECBD_2977 and ECBD_3796) or (ECBD_0842 and ECBD_3796)

85. Gp4G hydrolase
   P1,P4-Bis(5'-guanosyl) tetraphosphate + H2O → 2 GDP + 2 H+  (cytosol)
   Genes: ECBD_3566

86. GTP amine hydrolysis (spontaneous)
   GTP + H2O + H+ → Ammonium + XTP  (cytosol)
   Genes: none (spontaneous)

87. Nucleoside-triphosphatase (XTP), EC 3.6.1
   H2O + XTP → H+ + Phosphate + XDP  (cytosol)
   Genes: ECBD_3626

88. Nucleoside triphosphate pyrophosphorylase (xtp), EC 3.6.1.66, 3.6.1.-
   H2O + XTP → H+ + Diphosphate + Xanthosine 5'-phosphate  (cytosol)
   Genes: ECBD_0786

89. Guanylate cyclase, EC 4.6.1.2, 4.6.1.1
   GTP → 3',5'-Cyclic GMP + Diphosphate  (cytosol)

90. 3',5'-cyclic-nucleotide phosphodiesterase, EC 3.1.4.35, 3.1.4.17
   3',5'-Cyclic GMP + H2O → GMP + H+  (cytosol)
   Genes: ECBD_2150

91. Nucleoside-diphosphate kinase (ATP:GDP), EC 2.7.4.6
   ATP + GDP ⇌ ADP + GTP  (cytosol)
   Genes: ECBD_3182 or ECBD_1168

92. Nucleoside-diphosphate kinase (ATP:UDP), EC 2.7.4.6
   ATP + UDP ⇌ ADP + UTP  (cytosol)
   Genes: ECBD_3182 or ECBD_1168

93. Nucleoside triphosphate pyrophosphorylase (utp), EC 3.6.1.8, 3.6.1.9
   H2O + UTP → H+ + Diphosphate + UMP  (cytosol)
   Genes: ECBD_0948

94. Ribonucleoside-triphosphate reductase (UTP) (flavodoxin)
   2 Flavodoxin reduced + 2 H+ + UTP → DUTP + 2 Flavodoxin semi oxidized + H2O  (cytosol)
   Genes: (ECBD_2977 and ECBD_4100 and ECBD_3796 and ECBD_3797) or (ECBD_0842 and ECBD_4100 and ECBD_3796 and ECBD_3797) or (ECBD_2977 and ECBD_3796) or (ECBD_0842 and ECBD_3796)

95. Nicotinate-nucleotide adenylyltransferase, EC 2.7.7.18, 2.7.7.1
   ATP + H+ + Nicotinate D-ribonucleotide ⇌ Deamino-NAD+ + Diphosphate  (cytosol)
   Genes: ECBD_3012

96. 5'-nucleotidase (dIMP) (periplasm)
   DIMP C10H12N4O7P + H2O → Deoxyinosine + Phosphate  (periplasm)
   Genes: ECBD_3176 or ECBD_3977

97. 5'-nucleotidase (dUMP), EC 3.1.3.5, 3.1.3.89
   DUMP + H2O → Deoxyuridine + Phosphate  (periplasm)
   Genes: ECBD_3176 or ECBD_3977

98. 5'-nucleotidase (UMP), EC 3.1.3.5
   H2O + UMP → Phosphate + Uridine  (periplasm)
   Genes: ECBD_3176 or ECBD_3977

99. 5'-nucleotidase (dCMP), EC 3.1.3.5, 3.1.3.89
   DCMP + H2O → Deoxycytidine + Phosphate  (periplasm)
   Genes: ECBD_3176 or ECBD_3977

100. 5'-nucleotidase (CMP), EC 3.1.3.5, 3.1.3.91
   CMP + H2O → Cytidine + Phosphate  (cytosol)
   Genes: ECBD_0980

101. Cytidine deaminase, EC 3.5.4.5
   Cytidine + H2O + H+ → Ammonium + Uridine  (cytosol)
   Genes: ECBD_1515

102. Cytidine kinase (GTP), EC 2.7.1.48, 2.7.1.213
   Cytidine + GTP → CMP + GDP + H+  (cytosol)
   Genes: ECBD_1589

103. 5'-nucleotidase (CMP), EC 3.1.3.5, 3.1.3.91
   CMP + H2O → Cytidine + Phosphate  (periplasm)
   Genes: ECBD_3176 or ECBD_3977

104. 5'-nucleotidase (dTMP), EC 3.1.3.35, 3.1.3.89, 3.1.3.5
   DTMP + H2O → Phosphate + Thymidine  (periplasm)
   Genes: ECBD_3176 or ECBD_3977

105. 5'-nucleotidase (dAMP), EC 3.1.3.5, 3.1.3.89
   DAMP + H2O → Deoxyadenosine + Phosphate  (periplasm)
   Genes: ECBD_3176 or ECBD_3977

106. 5'-nucleotidase (AMP), EC 3.1.3.5
   AMP + H2O → Adenosine + Phosphate  (cytosol)
   Genes: ECBD_0980

107. Adenosine deaminase, EC 3.5.4.4
   Adenosine + H2O + H+ → Inosine + Ammonium  (cytosol)
   Genes: ECBD_2022

108. Adenosine kinase, EC 2.7.1.74, 2.7.1.20
   Adenosine + ATP → ADP + AMP + H+  (cytosol)
   Genes: ECBD_3182

109. 5'-nucleotidase (AMP), EC 3.1.3.5
   AMP + H2O → Adenosine + Phosphate  (periplasm)
   Genes: ECBD_3176 or ECBD_3977

110. 5'-nucleotidase (XMP), EC 3.1.3.5
   H2O + Xanthosine 5'-phosphate → Phosphate + Xanthosine  (periplasm)
   Genes: ECBD_3176 or ECBD_3977

111. 5'-nucleotidase (dGMP), EC 3.1.3.5, 3.1.3.89
   DGMP + H2O → Deoxyguanosine + Phosphate  (periplasm)
   Genes: ECBD_3176 or ECBD_3977

112. 5'-nucleotidase (IMP), EC 3.1.3.5, 3.1.3.99
   H2O + IMP → Inosine + Phosphate  (periplasm)
   Genes: ECBD_3176 or ECBD_3977

113. 5'-nucleotidase (GMP), EC 3.1.3.5
   GMP + H2O → Guanosine + Phosphate  (periplasm)
   Genes: ECBD_3176 or ECBD_3977

114. Nucleoside-triphosphatase (GTP), EC 3.6.1.5, 3.6.5.5, 3.6.1.15, 3.6.5.3, 3.6.5.1, 3.6.5.2, 3.6.5.6, 3.6.5.4
   GTP + H2O → GDP + H+ + Phosphate  (cytosol)
   Genes: ECBD_3870

115. Nucleoside-triphosphatase (GTP) (periplasm), EC 3.6.1.5, 3.6.5.5, 3.6.1.15, 3.6.5.3, 3.6.5.1, 3.6.5.2, 3.6.5.6, 3.6.5.4
   GTP + H2O → GDP + H+ + Phosphate  (periplasm)
   Genes: ECBD_2614

116. Nucleoside triphosphate pyrophosphorylase (gtp), EC 3.6.1.8, 3.6.1.-, 3.6.1.9
   GTP + H2O → GMP + H+ + Diphosphate  (cytosol)
   Genes: ECBD_3518 or ECBD_0948

117. Nucleoside triphosphate pyrophosphorylase (atp), EC 3.6.1.8, 3.6.1.9
   ATP + H2O → AMP + H+ + Diphosphate  (cytosol)
   Genes: ECBD_0948

118. Nucleoside triphosphate tripolyhydrolase
   GTP + H2O → Guanosine + Inorganic triphosphate  (cytosol)
   Genes: ECBD_3458

119. Ribonucleoside-diphosphate reductase (ADP), EC 1.17.4.1
   ADP + Reduced thioredoxin → DADP + H2O + Oxidized thioredoxin  (cytosol)
   Genes: ((ECBD_1426 and ECBD_1425) and ECBD_1098) or ((ECBD_1426 and ECBD_1425) and ECBD_4259)

120. Deoxyadenylate kinase, EC 2.7.4.11, 2.7.4.13, 2.7.4.3
   ATP + DAMP ⇌ ADP + DADP  (cytosol)
   Genes: ECBD_3182

121. Nucleoside-diphosphate kinase (ATP:dADP), EC 2.7.4.6
   ATP + DADP ⇌ ADP + DATP  (cytosol)
   Genes: ECBD_3182 or ECBD_1168

122. DATP amine hydrolysis (spontaneous)
   DATP + H2O + H+ → DITP(4-) + Ammonium  (cytosol)
   Genes: none (spontaneous)

123. Nucleoside-triphosphatase (dITP)
   DITP(4-) + H2O → DIDP; 2'-deoxyinosine-5'-diphosphate(3-) + H+ + Phosphate  (cytosol)
   Genes: ECBD_3626

124. Nucleoside triphosphate pyrophosphorylase (ditp), EC 3.6.1.66, 3.6.1.-
   DITP(4-) + H2O → DIMP C10H12N4O7P + H+ + Diphosphate  (cytosol)
   Genes: ECBD_0786

125. 5'-nucleotidase (dIMP)
   DIMP C10H12N4O7P + H2O → Deoxyinosine + Phosphate  (cytosol)
   Genes: ECBD_1368 or ECBD_0980

126. Nucleoside triphosphate pyrophosphorylase (datp), EC 3.6.1.19, 3.6.1.9
   DATP + H2O → DAMP + H+ + Diphosphate  (cytosol)
   Genes: ECBD_0948 or ECBD_1773

127. 5'-nucleotidase (dAMP), EC 3.1.3.5, 3.1.3.89
   DAMP + H2O → Deoxyadenosine + Phosphate  (cytosol)
   Genes: ECBD_1368 or ECBD_0980

128. Deoxyadenosine deaminase, EC 3.5.4.4
   Deoxyadenosine + H2O + H+ → Deoxyinosine + Ammonium  (cytosol)
   Genes: ECBD_2022

129. Ribonucleoside-diphosphate reductase (ADP) (glutaredoxin)
   ADP + Glutaredoxin (reduced) → DADP + Glutaredoxin (oxidized) + H2O  (cytosol)
   Genes: (ECBD_2536 and (ECBD_1044 and ECBD_1043)) or (ECBD_0115 and (ECBD_1044 and ECBD_1043)) or (ECBD_1989 and (ECBD_1044 and ECBD_1043)) or (ECBD_2745 and (ECBD_1044 and ECBD_1043))

130. Ribonucleoside-diphosphate reductase (GDP), EC 1.17.4.1
   GDP + Reduced thioredoxin → DGDP + H2O + Oxidized thioredoxin  (cytosol)
   Genes: ((ECBD_1426 and ECBD_1425) and ECBD_4259) or ((ECBD_1426 and ECBD_1425) and ECBD_1098)

131. Deoxyguanylate kinase (dGMP:ATP), EC 2.7.4.13, 2.7.4.12, 2.7.4.8
   ATP + DGMP ⇌ ADP + DGDP  (cytosol)
   Genes: ECBD_0077

132. Nucleoside-diphosphate kinase (ATP:dGDP), EC 2.7.4.6
   ATP + DGDP ⇌ ADP + DGTP  (cytosol)
   Genes: ECBD_3182 or ECBD_1168

133. Nucleoside triphosphate pyrophosphorylase (dgtp), EC 3.6.1.-, 3.6.1.19, 3.6.1.9
   DGTP + H2O → DGMP + H+ + Diphosphate  (cytosol)
   Genes: ECBD_3518 or ECBD_0948

134. 5'-nucleotidase (dGMP), EC 3.1.3.5, 3.1.3.89
   DGMP + H2O → Deoxyguanosine + Phosphate  (cytosol)
   Genes: ECBD_1368 or ECBD_0980

135. Nucleoside triphosphate tripolyhydrolase, EC 3.1.5.1
   DGTP + H2O → Deoxyguanosine + Inorganic triphosphate  (cytosol)
   Genes: ECBD_3458

136. Ribonucleoside-diphosphate reductase (GDP) (glutaredoxin)
   GDP + Glutaredoxin (reduced) → DGDP + Glutaredoxin (oxidized) + H2O  (cytosol)
   Genes: (ECBD_2745 and (ECBD_1044 and ECBD_1043)) or (ECBD_0115 and (ECBD_1044 and ECBD_1043)) or (ECBD_2536 and (ECBD_1044 and ECBD_1043)) or (ECBD_1989 and (ECBD_1044 and ECBD_1043))

137. Ribonucleoside-diphosphate reductase (UDP), EC 1.17.4.1
   Reduced thioredoxin + UDP → DUDP + H2O + Oxidized thioredoxin  (cytosol)
   Genes: ((ECBD_1426 and ECBD_1425) and ECBD_4259) or ((ECBD_1426 and ECBD_1425) and ECBD_1098)

138. Ribonucleoside-diphosphate reductase (UDP) (glutaredoxin)
   Glutaredoxin (reduced) + UDP → DUDP + Glutaredoxin (oxidized) + H2O  (cytosol)
   Genes: (ECBD_2745 and (ECBD_1044 and ECBD_1043)) or (ECBD_2536 and (ECBD_1044 and ECBD_1043)) or (ECBD_0115 and (ECBD_1044 and ECBD_1043)) or (ECBD_1989 and (ECBD_1044 and ECBD_1043))

139. Ribonucleoside-triphosphate reductase (ATP) (flavodoxin)
   ATP + 2 Flavodoxin reduced + 2 H+ → DATP + 2 Flavodoxin semi oxidized + H2O  (cytosol)
   Genes: (ECBD_2977 and ECBD_4100 and ECBD_3796 and ECBD_3797) or (ECBD_0842 and ECBD_4100 and ECBD_3796 and ECBD_3797) or (ECBD_2977 and ECBD_3796) or (ECBD_0842 and ECBD_3796)

140. Ribonucleoside-triphosphate reductase (GTP) (flavodoxin)
   2 Flavodoxin reduced + GTP + 2 H+ → DGTP + 2 Flavodoxin semi oxidized + H2O  (cytosol)
   Genes: (ECBD_2977 and ECBD_4100 and ECBD_3796 and ECBD_3797) or (ECBD_0842 and ECBD_4100 and ECBD_3796 and ECBD_3797) or (ECBD_2977 and ECBD_3796) or (ECBD_0842 and ECBD_3796)